l-lyxonate dehydratase LyxD (lyxD, PA2215)

Organism: Pseudomonas aeruginosa PAO1
Location: Cytoplasmic